ykkC-yxkD - Rhizobiales
Rhizobiales, RegPrecise 3

Biological process: Multidrug resistance
Regulator family: RF00442
Regulator type: RNA regulatory element
Genomes: Rhizobium sp. NGR234 (4 genes); Xanthobacter autotrophicus Py2 (7 genes); Rhizobium leguminosarum bv. viciae 3841 (7 genes); Rhodopseudomonas palustris CGA009 (7 genes); Bradyrhizobium sp. BTAi1 (1 genes); Rhizobium etli CFN 42 (7 genes); Azorhizobium caulinodans ORS 571 (7 genes)

Regulated gene orthologs, most conserved first:
- uctB (Urea carboxylase-related ABC transporter, periplasmic substrate-binding protein): 7 of 7 genomes (NGR_b03900, Xaut_1227, pRL90288, RPA1410, BBta_0739, RHE_PE00123, AZC_4397)
- uctP (Urea carboxylase-related ABC transporter, permease protein): 6 of 7 genomes (NGR_b03890, Xaut_1226, pRL90289, RPA1409, RHE_PE00122, AZC_4398)
- uctA (Urea carboxylase-related ABC transporter, ATPase protein): 6 of 7 genomes (NGR_b03880, Xaut_1225, pRL90290, RPA1408, RHE_PE00121, AZC_4399)
- amt3 (Urea carboxylase-related aminomethyltransferase (EC 2.1.2.10)): 5 of 7 genomes (Xaut_1224, pRL90291, RPA1407, RHE_PE00120, AZC_4400)
- amt4 (Urea carboxylase-related aminomethyltransferase (EC 2.1.2.10)): 5 of 7 genomes (Xaut_1223, pRL90292, RPA1406, RHE_PE00119, AZC_4401)
- ucaA (Urea carboxylase (EC 6.3.4.6) # [Carbamoyl-phosphate synthase large chain (EC 6.3.5.5), ATP binding domain/Biotin carboxylase (EC 6.3.4.14)/Allophanate hydrolase 2 subunit 2 (EC 3.5.1.54)/Allophanate hydrolase 2 subunit 1 (EC 3.5.1.54)/Biotin carboxyl ...): 5 of 7 genomes (Xaut_1222, pRL90293, RPA1405, RHE_PE00118, AZC_4402)
- ucaB (Allophanate hydrolase (EC 3.5.1.54)): 3 of 7 genomes (pRL90294, RPA1404, RHE_PE00117)
- ucaB2 (Allophanate hydrolase (EC 3.5.1.54) # truncated): 2 of 7 genomes (Xaut_1221, AZC_4403)
- speB (Agmatinase (EC 3.5.3.11)): 1 of 7 genomes (NGR_b03870)
